Target: BACC1
Organism: Homo sapiens
Identifier: Q8IXM2
Protein name: BPTF-associated chromatin complex component 1

Regulation collected from pathway and interaction resources:
- Signalling regulators without a cited paper, each acts on BACC1: CDK2 [HPRD, PhosphoSite, iPTMnet, phosphoELM]
- Phosphorylation at Ser96 by CDK2 [HPRD, PhosphoSite, phosphoELM]
- Phosphorylation at Ser106 by CDK2 [PhosphoSite]
- Phosphorylation at Ser110 by CDK2 [PhosphoSite]
- Binding partners, no direction known: DPY30 [DIP, HINT, IntAct; PMID 23995757, 25456412]; MAGEA3 [HINT, HuRI, IntAct; PMID 33961781, 32296183]

Intercellular roles and location: intracellular